MNXR164868: 1-acylglycerol-3-phosphate O-acyltransferase

Reaction: 1-(5Z,8Z,11Z,14Z-eicosatetraenoyl)-sn-glycero-3-phosphate + an acyl-CoA = CoA + a 1-arachidonoyl-2-acyl-sn-glycerol 3-phosphate
Not balanced or not checked.
Compounds:
- 1-(5Z,8Z,11Z,14Z-eicosatetraenoyl)-sn-glycero-3-phosphate (MNXM1103760; chebi:74938), C23H37O7P, charge -2, SMILES CCCCC/C=C\C/C=C\C/C=C\C/C=C\CCCC(=O)OC[C@@H](O)COP(=O)([O-])[O-]
- an acyl-CoA (MNXM729253; metacycM:ACYL-COA), C22H31N7O17P3S*, charge -4, SMILES [*]C(=O)SCCNC(=O)CCNC(=O)[C@H](O)C(C)(C)COP(=O)([O-])OP(=O)([O-])OC[C@H]1O[C@@H](N2C=NC3=C2N=CN=C3N)[C@H](O)[C@@H]1OP(=O)([O-])[O-]
- CoA (MNXM727276; chebi:57287), C21H32N7O16P3S, charge -4, SMILES CC(C)(COP(=O)([O-])OP(=O)([O-])OC[C@H]1O[C@@H](N2C=NC3=C2N=CN=C3N)[C@H](O)[C@@H]1OP(=O)([O-])[O-])[C@@H](O)C(=O)NCCC(=O)NCCS
- a 1-arachidonoyl-2-acyl-sn-glycerol 3-phosphate (MNXM743723; metacycM:1-Arachidonoyl-2-Acyl-Glycerol-P), C24H36O8P*, charge -2, SMILES [*]C(=O)O[C@H](COC(=O)CCC/C=C\C/C=C\C/C=C\C/C=C\CCCCC)COP(=O)([O-])[O-]
EC numbers: 2.3.1.51 (1-acylglycerol-3-phosphate O-acyltransferase)

The same reaction in each source database:
- MetaCyc RXN-20512: an acyl-CoA + 1-arachidinoyl-sn-glycerol 3-phosphate => a 1-arachidonoyl-2-acyl-sn-glycerol 3-phosphate + coenzyme A
